Biosynthetic pathway of paclitaxel
Advances in the Structures, Pharmacological Activities, and Biosynthesis of Plant Diterpenoids. Leilei Li, et al. J Microbiol Biotechnol. 2024 Aug 28;34(8). PMC11380518, F6

Blue font indicates that the enzymes have not been identified

Candidate Homo sapiens genes, from OCR of the figure and alias matching: EPHX1, KLK15, FLT4, PKD2L1, PAM, MYCBP2
